IGFALS
Organism: Homo sapiens
Identifier: P35858
Protein name: Insulin-like growth factor-binding protein complex acid labile subunit

Regulation collected from pathway and interaction resources:
IGFBP3 (Insulin-like growth factor-binding protein 3) activates IGFALS [HINT, HPRD, Wang; PMID 9446566, 9497324]
IGFBP5 (Insulin-like growth factor-binding protein 5) activates IGFALS [HPRD, Wang; PMID 9497324, 9786878]
Transcription factors without a cited paper, each regulates transcription of IGFALS: STAT5B [HOCOMOCO, KEGG, DoRothEA confidence C]
Binding partners, no direction known: EIF4EBP2 [KEGG]; EPHB2 [KEGG]; FOXO3 [KEGG]; GSK3B [KEGG]; MAPK1 [KEGG]; MTOR [KEGG]; STAT1 [KEGG]

Intercellular roles and location: ecm, extracellular, intracellular, ligand regulator, secreted